HLF
Organism: Homo sapiens
Identifier: Q16534
Protein name: Transcription factor HLF

Regulation collected from pathway and interaction resources:
1. Signalling regulators without a cited paper, each activates HLF: EGLN2 [KEGG]
2. FOXP3 (Forkhead box protein P3) regulates transcription of HLF [HTRIdb; PMID 20554955]
3. hsa-miR-98 targets the mRNA of HLF [miRTarBase; PMID 32637414]
4. Binding partners, no direction known: BATF [IntAct, SPIKE; PMID 20102225, 23661758, 16189514]; CPAP [KEGG]; CREBBP [HPRD, KEGG; PMID 10202154]; DDIT3 [IntAct, SPIKE; PMID 20102225, 23661758, 16189514]; DDIT3 [IntAct, SPIKE; PMID 20102225, 23661758, 16189514]; PDGFB [KEGG]; SLC2A1 [KEGG]; TGFA [KEGG]; TGFB1 [KEGG]; VEGFD [KEGG]

Intercellular roles and location: intracellular